EC 5.1.3.13: dTDP-4-dehydrorhamnose 3,5-epimerase (BRENDA)
Reaction: dTDP-4-dehydro-6-deoxy-alpha-D-glucose = dTDP-4-dehydro-beta-L-rhamnose
Class: Isomerases > Racemases and epimerases > Acting on carbohydrates and derivatives
Synonyms: bifunctional UDP-4-keto-6-deoxy-D-glucose epimerase/reductase, deoxythymidine diphosphate-4-dehydrorhamnose 3,5-epimerase, deoxythymidine diphospho-4-keto-6-deoxyglucose 3,5-epimerase, DnmU, dTDP-4-dehydrorhamnose 3,5-epimerase, dTDP-4-keto-6-deoxy-D-hexulose 3,5-epimerase, dTDP-4-keto-6-deoxyglucose 3,5-epimerase, dTDP-4-keto-L-rhamnose 3,5-epimerase, dTDP-6-deoxy-D-xylo-4-hexulose 3',5'-epimerase, dTDP-L-rhamnose synthetase, Epimerase, thymidine diphospho-4-ketorhamnose 3,5-, NovW gene product, RmbC, RmlC, TDP-4-keto-6-deoxy-D-glucose 3,5-epimerase, TDP-4-keto-L-rhamnose-3,5-epimerase, TDP-4-ketorhamnose 3,5-epimerase, TDP-6-deoxy-D-xylo-4-hexopyranosid-4-ulose 3,5-epimerase, Thymidine diphospho-4-ketorhamnose 3,5-epimerase, UGER
BRENDA pathways: dTDPLrhamnose biosynthesis
KEGG pathways: Biosynthesis of secondary metabolites; Polyketide sugar unit biosynthesis; Streptomycin biosynthesis
MetaCyc pathways: UDP-beta-L-rhamnose biosynthesis; dTDP-4-O-demethyl-beta-L-noviose biosynthesis; dTDP-L-daunosamine biosynthesis; dTDP-beta-L-rhamnose biosynthesis; dTDP-sibirosamine biosynthesis

Protein:
- Escherichia coli, Escherichia coli Y10, Streptomyces griseus, Pseudomonas aeruginosa, Streptomyces peucetius, Methanothermobacter thermautotrophicus, Streptococcus suis, Streptomyces niveus, Salmonella enterica, Mycobacterium tuberculosis, Mycobacterium tuberculosis H37Rv [Wahl 1979, Wahl 1975, Gaugler 1973, Otten 1997, Mamuro 1992, Christendat 2000, Dong 2003, Thuy 2005, Elling 2005, Dong 2007]
- mutant strain K3, isolated from Kombucha, Kombu Australia, Springwood, Queensland, Australia; Komagataeibacter xylinus [Nguyen 2010]
- serovar typhimurium; Salmonella enterica [Giraud 2000]
- serovar typhimurium LT2; Salmonella enterica [Graninger 1999]
- strain 045; Escherichia coli, Escherichia coli 45 [Gaugler 1973]
- agl13 (D4GU69); Haloferax volcanii, Haloferax volcanii WR536 / H53 / ATCC 29605 / DSM 3757 / JCM 8879 / NBRC 14742 / NCIMB 2012 / VKM B-1768 / DS2 [Kaminski 2014]
- E3VXL5 (gene L780); Acanthamoeba polyphaga Mimivirus [Parakkottil Chothi 2010]
- Q81TP1; Bacillus anthracis, Bacillus anthracis Ames [Shornikov 2017]
- rfbD (O05369); Aggregatibacter actinomycetemcomitans [Tang 2010]
- rmbC (C5J048), dnmU (O33707) (rmbC (C5J048): gene rmbC; dnmU (O33707): gene dnmU); Streptomyces peucetius, Streptomyces peucetius ATCC 27952 [Singh 2013]
- rml-3 (Q17993); Caenorhabditis elegans [Feng 2016]
- rmlC (P9WH11); Mycobacterium tuberculosis [Sivendran 2010]

Reaction and mechanism:
- dTDP-4-dehydro-6-deoxy-alpha-D-glucose = dTDP-4-dehydro-beta-L-rhamnose (dTDP-4-keto-L-rhamnose is formed as intermediate); Escherichia coli [Wahl 1979]

Natural substrates and products:
- the enzyme is required for dTDP-L-rhamnose biosynthesis; Salmonella enterica [Graninger 1999]
- third enzyme of dTDP-L-rhamnose pathway; Salmonella enterica [Giraud 2000]
- dTDP-4-dehydro-6-deoxy-alpha-D-glucose -> dTDP-4-dehydro-beta-L-rhamnose; Streptomyces peucetius, Streptomyces peucetius ATCC 27952, Caenorhabditis elegans [Singh 2013, Feng 2016]
- dTDP-4-dehydro-6-deoxy-alpha-D-glucose <=> dTDP-4-dehydro-beta-L-rhamnose; Bacillus anthracis, Bacillus anthracis Ames, Caenorhabditis elegans, Haloferax volcanii, Haloferax volcanii WR536 / H53 / ATCC 29605 / DSM 3757 / JCM 8879 / NBRC 14742 / NCIMB 2012 / VKM B-1768 / DS2 [Shornikov 2017, Feng 2016, Kaminski 2014]
- dTDP-4-dehydro-6-deoxy-D-glucose -> ? (enzyme in biosynthesis of dTDP-L-dihydrostreptose from dTDP-6-deoxy-D-xylo-4-hexosulose); Streptomyces griseus [Wahl 1975]
- dTDP-4-dehydro-6-deoxy-D-glucose -> dTDP-4-dehydro-L-rhamnose (the enzyme is involved in the dTDP-rhamnose synthesis pathway which consists of three steps: (i) the synthesis of dTDP-4-keto-6-deoxy-D-glucose from glucose 1-phosphate and dTDP, (ii) the conversion of dTDP-4-keto-6-deoxy-D-glucose to dTDP-4-keto-L-rhamnose by dTDP-4-dehydrorhamnose 3,5-epimerase and (iii) the reduction of dTDP-4-keto-L-rhamnose to dTDP-L-rhamnose. The mutant K3 strain, with a spontaneous mutation that results in lower cellulose production, shows deoxythymidine diphosphate-4-dehydrorhamnose 3,5-epimerase activity, while the wild-type does not, determined by 2D-gel electrophoresis. It is possible that in the wild-type, transcription of the gene responsible for the expression of dTDP-4-dehydrorhamnose 3,5-epimerase is repressed by a transcription factor, and that a mutation in the gene encoding the transcription factor has rendered it non-functional); Komagataeibacter xylinus [Nguyen 2010]
- dTDP-6-deoxy-D-xylo-4-hexulose -> dTDP-6-deoxy-L-lyxo-4-hexulose (third enzyme of the rhamnose pathway); Pseudomonas aeruginosa, Mycobacterium tuberculosis, Salmonella enterica, Mycobacterium tuberculosis H37Rv [Dong 2007]
- TDP-6-deoxy-D-xylo-4-hexosulose -> ? (enzyme in biosynthesis of dTDP-L-rhamnose from dTDP-D-glucose); Escherichia coli [Mamuro 1992]
- TDP-6-deoxy-D-xylo-4-hexosulose -> ? (enzyme in biosynthesis of the cell wall component 6-deoxy-L-talose); Escherichia coli, Escherichia coli 45 [Gaugler 1973]
- TDP-6-deoxy-D-xylo-4-hexosulose -> ? (enzyme is required for biosynthesis of the daunorubicin precursor thymidine diphospho-L-daunosamine); Streptomyces peucetius [Otten 1997]
- TDP-6-deoxy-D-xylo-hexopyranosid-4-ulose -> TDP-L-rhamnose (conversion of TDP-6-deoxy-D-xylo-hexopyranosid-4-ulose to TDP-L-rhamnose, catalyzed by the two enzymes TDP-6-deoxy-D-xylo-4-hexulose 3,5-epimerase, RmlC, and TDP-deoxy-L-lyxo-4-hexulose reductase, RmlD, overview); Mycobacterium tuberculosis [Sivendran 2010]

Substrates and products:
- mass spectrometric analysis of reaction products in the assay of coupled enzymes, RML-1, RML-2, RML-3, and RML-4. Reductase activity toward dTDP-4-keto-6-deoxyglucose is observed, but only when both RML-4-RML-5 and RML-3 are added to the reaction mixture in the presence ofNAD(P)H, RML-3 may catalyze the 3,5-epimerization reaction; Caenorhabditis elegans [Feng 2016]
- the enzyme is involved in the biosynthesis of dTDP-L-rhamnose, which is an essential component of the bacterial cell wall; Methanothermobacter thermautotrophicus [Christendat 2000]
- dTDP-4-dehydro-6-deoxy-D-glucose -> dTDP-4-dehydro-6-deoxy-L-mannose; Escherichia coli, Escherichia coli Y10, Streptomyces griseus [Wahl 1979, Wahl 1975, Mamuro 1992]
- dTDP-4-dehydro-6-deoxy-D-glucose -> dTDP-4-dehydro-L-rhamnose; Komagataeibacter xylinus [Nguyen 2010]
- dTDP-6-deoxy-D-xylo-4-hexulose -> dTDP-6-deoxy-L-lyxo-4-hexulose; Salmonella enterica [Graninger 1999]
- TDP-6-deoxy-D-xylo-4-hexosulose -> TDP-6-deoxy-L-lyxo-4-hexosulose; Pseudomonas aeruginosa, Streptomyces peucetius [Gaugler 1973, Otten 1997]
- UDP-4-dehydro-6-deoxy-D-glucose -> UDP-4-dehydro-6-deoxy-L-mannose (product: i.e. UDP-4-dehydro-L-rhamnose, product identification by electrospray ionization-mass spectrometry and gas chromatography mass spectrometry); Acanthamoeba polyphaga Mimivirus [Parakkottil Chothi 2010]

Cofactors:
- no cofactors are required; Pseudomonas aeruginosa, Mycobacterium tuberculosis, Salmonella enterica [Dong 2007]
- NAD+; Streptomyces peucetius [Singh 2013]
- NADH; Streptomyces peucetius [Singh 2013]

Metals and ions:
- divalent metal ions do not alter activity; Acanthamoeba polyphaga Mimivirus [Parakkottil Chothi 2010]
- Mg2+; Mycobacterium tuberculosis [Sivendran 2010]

Inhibitors (-):
- modeling of triazinoindol-benzimidazolones into the active site of RmlC, overview; Mycobacterium tuberculosis [Sivendran 2010]
- 1-(3-(5-allyl-5H-[1,2,4]triazino[5,6-b]indol-3-ylsulfonyl)-propyl)-1H-benzo[d]imidazol-2(3H)-one; Mycobacterium tuberculosis [Sivendran 2010]
- 1-(3-(5-allyl-5H-[1,2,4]triazino[5,6-b]indol-3-ylthio)propyl)-1H-benzo[d]imidazol-2(3H)-one (i.e. 77074, a SID 7975595 analogue); Mycobacterium tuberculosis [Sivendran 2010]
- 1-(3-(5-allyl-8-methyl-5H-[1,2,4]triazino[5,6-b]indol-3-ylthio)propyl)-1H-benzo[d]imidazol-2(3H)-one; Mycobacterium tuberculosis [Sivendran 2010]
- 1-(3-(5-ethyl-5H-[1,2,4]triazino[5,6-b]indol-3-ylsulfonyl)-propyl)-1H-benzo[d]imidazol-2(3H)-one; Mycobacterium tuberculosis [Sivendran 2010]
- 1-(3-(5-ethyl-5H-[1,2,4]triazino[5,6-b]indol-3-ylthio)propyl)-1H-benzo[d]imidazol-2(3H)-one (i.e. SID 7975595, a competitive, fast-on rate, fully reversible inhibitor of RmlC. Increases the Km for TDP-6-deoxy-D-xylo-hexopyranosid-4-ulose. Cytotoxic SID 7975595 has an IC50 of approximately 0.075 mM in HAE cells); Mycobacterium tuberculosis [Sivendran 2010]
- 1-(3-(5-methyl-5H-[1,2,4]triazino[5,6-b]indol-3-ylthio)propyl)-1H-benzo[d]imidazol-2(3H)-one (i.e. 77072, a SID 7975595 analogue); Mycobacterium tuberculosis [Sivendran 2010]
- 1-(3-(5-methylphenyl-5H-[1,2,4]triazino[5,6-b]indol-3-ylthio)propyl)-1H-benzo[d]imidazol-2(3H)-one (i.e. 77070, a SID 7975595 analogue); Mycobacterium tuberculosis [Sivendran 2010]
- 1-(3-(5-propyl-5H-[1,2,4]triazino[5,6-b]indol-3-ylthio)propyl)-1H-benzo[d]imidazol-2(3H)-one (i.e. 77071, a SID 7975595 analogue); Mycobacterium tuberculosis [Sivendran 2010]
- 1-(3-(5H-[1,2,4]triazino[5,6-b]indol-3-ylthio)propyl)-1H-benzo[d]imidazol-2(3H)-one (i.e. 77073, a SID 7975595 analogue); Mycobacterium tuberculosis [Sivendran 2010]

IC50:
- 0.00012 mM for 1-(3-(5-allyl-5H-[1,2,4]triazino[5,6-b]indol-3-ylthio)propyl)-1H-benzo[d]imidazol-2(3H)-one; Mycobacterium tuberculosis [Sivendran 2010]
- 0.0002 mM for 1-(3-(5-ethyl-5H-[1,2,4]triazino[5,6-b]indol-3-ylthio)propyl)-1H-benzo[d]imidazol-2(3H)-one (pH 7.4, 25°C); Mycobacterium tuberculosis [Sivendran 2010]
- 0.0004 mM for 1-(3-(5-allyl-5H-[1,2,4]triazino[5,6-b]indol-3-ylsulfonyl)-propyl)-1H-benzo[d]imidazol-2(3H)-one (pH 7.4, 25°C); Mycobacterium tuberculosis [Sivendran 2010]
- 0.0005 mM for 1-(3-(5-methyl-5H-[1,2,4]triazino[5,6-b]indol-3-ylthio)propyl)-1H-benzo[d]imidazol-2(3H)-one (pH 7.4, 25°C); Mycobacterium tuberculosis [Sivendran 2010]
- 0.0008 mM for 1-(3-(5-ethyl-5H-[1,2,4]triazino[5,6-b]indol-3-ylsulfonyl)-propyl)-1H-benzo[d]imidazol-2(3H)-one (pH 7.4, 25°C); Mycobacterium tuberculosis [Sivendran 2010]
- 0.00125 mM for 1-(3-(5-propyl-5H-[1,2,4]triazino[5,6-b]indol-3-ylthio)propyl)-1H-benzo[d]imidazol-2(3H)-one (pH 7.4, 25°C); Mycobacterium tuberculosis [Sivendran 2010]
- 0.0029 mM for 1-(3-(5-methylphenyl-5H-[1,2,4]triazino[5,6-b]indol-3-ylthio)propyl)-1H-benzo[d]imidazol-2(3H)-one (pH 7.4, 25°C); Mycobacterium tuberculosis [Sivendran 2010]
- 0.0033 mM for 1-(3-(5H-[1,2,4]triazino[5,6-b]indol-3-ylthio)propyl)-1H-benzo[d]imidazol-2(3H)-one (pH 7.4, 25°C); Mycobacterium tuberculosis [Sivendran 2010]
- 0.02 mM for 1-(3-(5-allyl-8-methyl-5H-[1,2,4]triazino[5,6-b]indol-3-ylthio)propyl)-1H-benzo[d]imidazol-2(3H)-one; Mycobacterium tuberculosis [Sivendran 2010]

KM:
- Michaelis-Menten kinetics; Mycobacterium tuberculosis [Sivendran 2010]
- 0.025 mM for dTDP-4-dehydro-6-deoxy-D-glucose; Escherichia coli [Wahl 1979]
- 0.35 mM for dTDP-6-deoxy-D-xylo-4-hexulose (RmlC K73A); Salmonella enterica [Dong 2007]
- 0.48 mM for dTDP-6-deoxy-D-xylo-4-hexulose (RmlC Y133F); Salmonella enterica [Dong 2007]
- 0.71 mM for dTDP-6-deoxy-D-xylo-4-hexulose (native); Salmonella enterica [Dong 2007]
- 0.71 mM for dTDP-6-deoxy-D-xylo-4-hexulose (pH 7.0, 25°C); Salmonella enterica [Graninger 1999]

kcat:
- no activity with dTDP-6-deoxy-D-xylo-4-hexulose (RmlC H63A); Salmonella enterica [Dong 2007]
- 0.016 s-1 for dTDP-6-deoxy-D-xylo-4-hexulose (RmlC Y133F); Salmonella enterica [Dong 2007]
- 0.095 s-1 for dTDP-6-deoxy-D-xylo-4-hexulose (RmlC K73A); Salmonella enterica [Dong 2007]
- 39 s-1 for dTDP-6-deoxy-D-xylo-4-hexulose (native); Salmonella enterica [Dong 2007]
- 39 s-1 for dTDP-6-deoxy-D-xylo-4-hexulose (pH 7.0, 25°C); Salmonella enterica [Graninger 1999]

Function:
- two different ligands are bound in the protein structure: diphosphate in the active site of one monomer and dTDP in the other monomer, active site structure, overview; Bacillus anthracis [Shornikov 2017]
- evolution (Archaea synthesize nucleotide-activated rhamnose by a pathway similar to that employed by Bacteria and distinct from that used by Eukarya and viruses); Haloferax volcanii [Kaminski 2014]
- evolution (structural comparison of the enzyme structure with RfbC homologues shows that the key active-site residues are conserved across kingdoms. RmlC-like epimerases belongs to the diverse cupin superfamily); Bacillus anthracis [Shornikov 2017]
- malfunction (disruption of rmbC results in fragmented mycelia that quickly convert into gray pigmented spores); Streptomyces peucetius [Singh 2013]
- malfunction (rhamnose and N-acetyl-galactosamine are not detected, and fucose is greatly diminished in the rmlC mutant (transposon pLOF/Sp inserted into rmlC (TDP-4-keto-6-deoxy-D-glucose 3,5-epimerase) compared with that in the wild-type strain)); Aggregatibacter actinomycetemcomitans [Tang 2010]
- malfunction (the expression of the rhamnose biosynthetic genes by RNAi results in significant reductions in dTDP-rhamnose, but has no effect on the biosynthesis of a closely related sugar, ascarylose, found in the ascaroside pheromones. RNAi against rml-3 does not affect embryonic or larval development); Caenorhabditis elegans [Feng 2016]
- metabolism (Archaea synthesize nucleotide-activated rhamnose by a pathway similar to that employed by Bacteria and distinct from that used by Eukarya and viruses. The pathwayto synthesize nucleotide-activated rhamnose involves Agl11 as a glucose-1-phosphate thymidylyltransferase, Agl12 as a dTDP-glucose-4,6-dehydratase, Agl13 as a dTDP-4-dehydro-6-deoxy-glucose-3,5-epimerase, and Agl14 as a dTDP-4-dehydrorhamnose reductase); Haloferax volcanii [Kaminski 2014]
- metabolism (biosynthesis of dTDP-L-rhamnose: RML-1 activates glucose 1-phosphate in the presence of either dTTP or UTP to yield dTDP-glucose or UDP-glucose, respectively. RML-2 is a dTDP-glucose 4,6-dehydratase, converting dTDP-glucose into dTDP-4-keto-6-deoxyglucose. And coincubation of dTDP-4-keto-6-deoxyglucose with RML-3 (3,5-epimerase) and RML-4 (4-keto-reductase) produces dTDP-rhamnose. A co-regulated protein, RML-5, forms a complex with RML-4. Rhamnose biosynthesis may play an important role in hypodermal development or the production of the cuticle or surface coat during molting); Caenorhabditis elegans [Feng 2016]
- metabolism (dTDP-4-dehydrorhamnose 3,5-epimerase is an enzyme which may be associated with the cellulose synthesis-reducing effect of the mutation in strain K3); Komagataeibacter xylinus [Nguyen 2010]
- metabolism (the biosynthetic pathway used to form the activated L-rhamnose donor dTDP-L-rhamnose consists of four enzymes, RfbA, RfbB, RfbC and RfbD. RfbC catalyzes the third reaction, a double epimerization producing dTDP-6-deoxy-L-lyxo-4-hexulose (dTDP-4-dehydro-L-rhamnose)); Bacillus anthracis [Shornikov 2017]
- metabolism (the enzyme from the doxorubicin biosynthesis gene cluster is involved in the biosynthesis of dTDP-L-daunosamine, pathway overview. It does not compensate for the other dTDP-4-keto-6-deoxyglucose 3,5-epimerase encoded by gene rmbC. Although dnmU and rmbC encode for similar functional proteins, their native roles in their respective biosynthetic pathways in vivo are specific and independent of one other); Streptomyces peucetius [Singh 2013]
- metabolism (the enzyme is involved in the biosynthesis of dTDP-L-rhamnose, a precursor of cell wall biosynthesis, pathway overview. It does not compensate for the other dTDP-4-keto-6-deoxyglucose 3,5-epimerase encoded by gene dnmU. Although dnmU and rmbC encode for similar functional proteins, their native roles in their respective biosynthetic pathways in vivo are specific and independent of one other); Streptomyces peucetius [Singh 2013]
- metabolism (the enzyme is involved in the dTDP-rhamnose biosynthetic pathway); Caenorhabditis elegans [Feng 2016]
- metabolism (the enzyme is required for L-rhamnose synthesis); Aggregatibacter actinomycetemcomitans [Tang 2010]
- physiological function (enzyme Agl13 is a dTDP-4-dehydro-6-deoxy-glucose-3,5-epimerase); Haloferax volcanii [Kaminski 2014]
- physiological function (the exosporium layer of Bacillus anthracis spores is rich in L-rhamnose, a common bacterial cell-wall component, which often contributes to the virulence of pathogens by increasing their adherence and immune evasion. The biosynthetic pathway used to form the activated L-rhamnose donor dTDP-L-rhamnose consists of four enzymes, RfbA, RfbB, RfbC and RfbD. The dTDP-4-dehydrorhamnose 3,5-epimerase, RfbC, epimerizes dTDP-4-dehydro-6-deoxy-alpha-D-glucose into dTDP-4-dehydro-beta-L-rhamnose); Bacillus anthracis [Shornikov 2017]
- physiological function (the rmlC mutant strain colonizes the rabbit mitral valves approximately 3fold less effectively than the wild type strain); Aggregatibacter actinomycetemcomitans [Tang 2010]

Localisation:
- cell wall; Mycobacterium tuberculosis [Sivendran 2010]

Source tissue:
- transcriptional reporters for the rhamnose biosynthetic genes are expressed highly in the embryo, in the hypodermis during molting cycles and in the hypodermal seam cells specifically before the molt to the stress-resistant dauer larval stage; Caenorhabditis elegans [Feng 2016]
- embryo; Caenorhabditis elegans [Feng 2016]
- hypodermis; Caenorhabditis elegans [Feng 2016]
- larva; Caenorhabditis elegans [Feng 2016]
- mycelium; Streptomyces peucetius [Singh 2013]

Variants:
- Rml enzymes knockouts by expression of iRNA, phenotypes, overview. RNAi against rml-3 does not affect embryonic or larval development; Caenorhabditis elegans [Feng 2016]
- generation of rmbC-defective mutant; Streptomyces peucetius [Singh 2013]
- H63A (The mutants were examined by circular dichroism, which confirmed no detectable structural changes that would influence the native fold. H63A is catalytically inactive and shows no deuterium incorporation above background at either C3'or C5'.); Salmonella enterica [Dong 2007]
- K73A (The mutants were examined by circular dichroism, which confirmed no detectable structural changes that would influence the native fold. K73A is reduced in activity by over 100-fold and a small amount of enzyme catalyzed deuterium incorporation was observed at C5', while only background levels were seen at C3'. This suggests that for the K73A mutant, C5' exchange is more rapid than at C3'.); Salmonella enterica [Dong 2007]
- Y133F (The mutants were examined by circular dichroism, which confirmed no detectable structural changes that would influence the native fold. The catalytic activity of the Y133F mutant is reduced 1000-fold but shows some deuterium incorporation at C3' but none at C5' (above background). This indicates that RmlC can catalyze exchange of the proton at C3' without Tyr133 but not at C5'.); Salmonella enterica [Dong 2007]

Subunits:
- dimer; Salmonella enterica [Graninger 1999]
- dimer (crystal structure determination); Bacillus anthracis [Shornikov 2017]
- dimer (each monomer is formed mainly from two beta-sheets arranged in a beta-sandwich. The structure of a dTDP-phenol-enzyme complex shows the substrate-binding site to be located between the two beta-sheets, this site is formed from residues of both monomers); Salmonella enterica [Giraud 2000]
- monomer (1 * 40000, SDS-PAGE); Streptomyces niveus [Thuy 2005]
- monomer or dimer (x * 33000, SDS-PAGE); Acanthamoeba polyphaga Mimivirus [Parakkottil Chothi 2010]

Molecular weight:
- 22000 Da; Pseudomonas aeruginosa, Mycobacterium tuberculosis, Salmonella enterica [Dong 2007]
- 33000 Da (x * 33000, SDS-PAGE); Acanthamoeba polyphaga Mimivirus [Parakkottil Chothi 2010]
- 40000 Da (1 * 40000, SDS-PAGE); Streptomyces niveus [Thuy 2005]
- 40600 Da (gel filtration); Salmonella enterica [Graninger 1999]
- 47000 Da (gel filtration); Acanthamoeba polyphaga Mimivirus [Parakkottil Chothi 2010]
- 67000 Da (gel filtration); Escherichia coli [Wahl 1979]

pH optimum:
- 7.2 (recombinant cellulose-bound CBD-Agl13); Haloferax volcanii [Kaminski 2014]
- 7.4 (assay at); Mycobacterium tuberculosis [Sivendran 2010]
- 7.5 (assay at); Streptomyces peucetius [Singh 2013]
- 7.5-8.5; Escherichia coli, Acanthamoeba polyphaga Mimivirus [Wahl 1979, Parakkottil Chothi 2010]

Temperature optimum:
- 25 °C (assay at); Mycobacterium tuberculosis, Caenorhabditis elegans [Sivendran 2010, Feng 2016]
- 37 °C (assay at); Streptomyces peucetius [Singh 2013]
- 42 °C (recombinant cellulose-bound CBD-Agl13); Haloferax volcanii [Kaminski 2014]

Thermal stability:
- 42 °C (stable for 30 min); Acanthamoeba polyphaga Mimivirus [Parakkottil Chothi 2010]

Crystal structure:
- enzymatically; Mycobacterium tuberculosis [Dong 2007]
- hanging drop vapor diffusion method, crystal structure in presence and absence of dTDP; Methanothermobacter thermautotrophicus [Christendat 2000]
- incubating RmlC with 20 mM dTDP-6-deoxy-D-xylo-4-hexulose, for 2 h at room temperature, prior to setting up crystal plates with 25% PEG 8000, 0.2 M sodium tartrate, 0.1 M Mes (pH 6.2); Pseudomonas aeruginosa [Dong 2007]
- purified mixture containing all four dTDP-L-rhamnose biosynthetic enzymes, RfbA, RfbB, RfbC and RfbD, sitting drop vapor diffusion method, mixing of 0.001 ml of protein solution, containing 10mM Tris-HCl, pH 8.3, 500 mM NaCl, 5 mM 2-mercaptoethanol, 1 mM dTTP, 1 mM Glc1P, 1 mM NAD+, 1 mM NADP+, and 1mM MgCl2, with 0.001 ml of reservoir solution containing 0.2 M diammonium citrate, pH 5.0, 20% w/v, and PEG 3350, at room temperature, X-ray diffraction structure determination and analysis at 1.63 A resolution, molecular replacement using one monomer from PDB ID 1dzr as the search model; Bacillus anthracis [Shornikov 2017]
- sitting drop method, crystals of native and selenomethionine protein, crystals in complex with dTDP-D-glucose and dTDP-D-xylose; Streptococcus suis [Dong 2003]
- the structure is determined by multiwavelength anomalous diffraction to a resolution of 2.17 A; Salmonella enterica [Giraud 2000]

Cloning:
- cloned into pET23a(+) with an N-terminal 6× His tag and a linker consisting of Gly-Ser-Met-Ala, overexpression in Escherichia coli; Pseudomonas aeruginosa [Dong 2007]
- cloned into pET23b using the Ligation Independent Clone system; Mycobacterium tuberculosis [Dong 2007]
- expression in Escherichia coli; Salmonella enterica, Streptomyces niveus, Caenorhabditis elegans [Graninger 1999, Thuy 2005, Elling 2005, Feng 2016]
- gene agl13, organized in a rmlABCD type cluster, sequence comparisons, functional recombinant expression of cellulose-bound CBD-Agl13 in Haloferax volcanii strain WR536; Haloferax volcanii [Kaminski 2014]
- gene dnmU, DNA and amino acid sequence determination, analysis, and comparison, genetic organization, overview. Recombinant expression in Escherichia coli; Streptomyces peucetius [Singh 2013]
- gene L780, transcription profiling of UGER, phylogenetic analysis; Acanthamoeba polyphaga Mimivirus [Parakkottil Chothi 2010]
- gene rmbC, DNA and amino acid sequence determination, analysis, and comparison, genetic organization, overview. Recombinant expression in Escherichia coli; Streptomyces peucetius [Singh 2013]
- gene rml-3, sequence comparisons and phyylogenetic analysis of rml genes, recombinant expression in Escherichia coli strain BL21(DE3), coexpression with genes rml-1, rml-2, and rml-4; Caenorhabditis elegans [Feng 2016]
- recombinant His-tagged enzyme expression in Escherichia coli strain BL21(DE3) Magic; Bacillus anthracis [Shornikov 2017]

Purification:
- recombinant; Streptomyces niveus [Thuy 2005]
- recombinant cellulose-bound CBD-Agl13 from Haloferax volcanii strain WR536 by affinity chromatography; Haloferax volcanii [Kaminski 2014]
- recombinant enzyme from Escherichia coli strain BL21(DE3); Caenorhabditis elegans [Feng 2016]
- recombinant His-tagged enzyme from Escherichia coli strain BL21(DE3) Magic by nickel affinity chromatography and tag removal; Bacillus anthracis [Shornikov 2017]

Application:
- medicine (validated anti-bacterial drug target); Pseudomonas aeruginosa, Mycobacterium tuberculosis, Salmonella enterica [Dong 2007]
- synthesis (potential application in altering the enzyme behavior for use in synthesis of bioactive carbohydrates); Streptococcus suis [Dong 2003]
- synthesis (the enzyme is part of an enzyme module system for the synthesis of dTDP-activated deoxysugars from dTMP and sucrose); Salmonella enterica [Elling 2005]

Names used:
- 3,5-epimerase; Caenorhabditis elegans [Feng 2016]
- Agl13; Haloferax volcanii [Kaminski 2014]
- bifunctional UDP-4-keto-6-deoxy-D-glucose epimerase/reductase; Acanthamoeba polyphaga Mimivirus [Parakkottil Chothi 2010]
- C14F11.6; Caenorhabditis elegans [Feng 2016]
- deoxythymidine diphosphate-4-dehydrorhamnose 3,5-epimerase; Komagataeibacter xylinus [Nguyen 2010]
- deoxythymidine diphospho-4-keto-6-deoxyglucose 3,5-epimerase; Streptomyces peucetius [Singh 2013]
- DnmU; Streptomyces peucetius [Singh 2013]
- dTDP-4-dehydro-6-deoxy-glucose-3,5-epimerase; Haloferax volcanii [Kaminski 2014]
- dTDP-4-dehydrorhamnose 3,5-epimerase; Komagataeibacter xylinus, Bacillus anthracis, Caenorhabditis elegans [Nguyen 2010, Shornikov 2017, Feng 2016]
- dTDP-4-keto-6-deoxy-D-hexulose 3,5-epimerase; Methanothermobacter thermautotrophicus [Christendat 2000]
- dTDP-4-keto-6-deoxyglucose 3,5-epimerase; Streptomyces peucetius [Singh 2013]
- dTDP-6-deoxy-D-xylo-4-hexulose 3',5'-epimerase; Pseudomonas aeruginosa, Mycobacterium tuberculosis, Salmonella enterica [Dong 2007]
- NovW gene product; Streptomyces niveus [Thuy 2005]
- RfbC; Bacillus anthracis [Shornikov 2017]
- RmbC; Streptomyces peucetius [Singh 2013]
- rml-3; Caenorhabditis elegans [Feng 2016]
- RmlC; Salmonella enterica, Mycobacterium tuberculosis, Bacillus anthracis, Haloferax volcanii [Graninger 1999, Elling 2005, Dong 2007, Sivendran 2010, Shornikov 2017, Kaminski 2014]
- RmlC (previously RfbD); Aggregatibacter actinomycetemcomitans [Tang 2010]
- TDP-4-keto-6-deoxy-D-glucose 3,5-epimerase; Aggregatibacter actinomycetemcomitans [Tang 2010]
- TDP-6-deoxy-D-xylo-4-hexopyranosid-4-ulose 3,5-epimerase; Mycobacterium tuberculosis [Sivendran 2010]
- UGER; Acanthamoeba polyphaga Mimivirus [Parakkottil Chothi 2010]

References:
[Wahl 1979] Wahl, H.P.; Grisebach, H. Biosynthesis of streptomycin. dTDP-dihydrostreptose synthase from Streptomyces griseus and dTDP-4-keto-L-rhamnose 3,5-epimerase from S. griseus and Escherichia coli Y10 (1979), Biochim. Biophys. Acta, 568, 243-252.
[Wahl 1975] Wahl, H.P.; Matern, U.; Grisebach, H. Two enzymes in Streptomyces griseus for the synthesis of dTDP-L-dihydrostreptose from dTFP-6-deoxy-D-xylo-4-hexosulose (1975), Biochem. Biophys. Res. Commun., 64, 1041-1045.
[Gaugler 1973] Gaugler, R.W.; Gabriel, O. Biological mechanisms involved in the formation of deoxy sugars. VII. Biosynthesis of 6-deoxy-L-talose (1973), J. Biol. Chem., 248, 6041-6049.
[Otten 1997] Otten, S.L.; Gallo, M.A.; Madduri, K.; Liu, X.; Hutchinson, C.R. Cloning and characterization of the Streptomyces peucetius dnmZUV genes encoding three enzymes required for biosynthesis of the daunorubicin precursor thymidine diphospho-L-daunosamine (1997), J. Bacteriol., 179, 4446-4450.
[Mamuro 1992] Mamuro, K.; Lindqvist, L.; Verma, N.; Weintraub, A.; Reeves, P.R.; Lindberg, A.A. Enzymatic synthesis and isolation of thymidine diphosphate-6-deoxy-D-xylo-4-hexulose and thymidine diphosphate-L-rhamnose (1992), Eur. J. Biochem., 204, 539-545.
[Graninger 1999] Graninger, M.; Nidetzky, B.; Heinrichs, D.E.; Whitfield, C.; Messner, P. Characterization of dTDP-4-dehydrorhamnose 3,5-epimerase and dTDP-4-dehydrorhamnose reductase, required for dTDP-L-rhamnose biosynthesis in Salmonella enterica serovar typhimurium LT2 (1999), J. Biol. Chem., 274, 25069-25077.
[Christendat 2000] Christendat, D.; Saridakis, V.; Dharamsi, A.; Bochkarev, A.; Pai, E.F.; Arrowsmith, C.H.; Edwards, A.M. Crystal structure of dTDP-4-keto-6-deoxy-D-hexulose 3,5-epimerase from Methanobacterium thermoautotrophicum complexed with dTDP (2000), J. Biol. Chem., 275, 24608-24612.
[Giraud 2000] Giraud, M.F.; Leonard, G.A.; Field, R.A.; Berlind, C.; Naismith, J.H. RmlC, the third enzyme of dTDP-L-rhamnose pathway, is a new class of epimerase (2000), Nat. Struct. Biol., 7, 398-402.
[Dong 2003] Dong, C.; Major, L.L.; Allen, A.; Blankenfeldt, W.; Maskell, D.; Naismith, J.H. High-resolution structures of RmlC from Streptococcus suis in complex with substrate analogs locate the active site of this class of Enzyme (2003), Structure, 11, 715-723.
[Thuy 2005] Thuy, T.T.T.; Lee, H.C.; Kim, C.G.; Heide, L.; Sohng, J.K. Functional characterizations of novWUS involved in novobiocin biosynthesis from Streptomyces spheroides (2005), Arch. Biochem. Biophys., 436, 161-167.
[Elling 2005] Elling, L.; Rupprath, C.; Gunther, N.; Romer, U.; Verseck, S.; Weingarten, P.; Drager, G.; Kirschning, A.; Piepersberg, W. An enzyme module system for the synthesis of dTDP-activated deoxysugars from dTMP and sucrose (2005), ChemBioChem, 6, 1423-1430.
[Dong 2007] Dong, C.; Major, L.L.; Srikannathasan, V.; Errey, J.C.; Giraud, M.F.; Lam, J.S.; Graninger, M.; Messner, P.; McNeil, M.R.; Field, R.A.; Whitfield, C.; Naismith, J.H. RmlC, a C3 and C5 carbohydrate epimerase, appears to operate via an intermediate with an unusual twist boat conformation (2007), J. Mol. Biol., 365, 146-159.
[Sivendran 2010] Sivendran, S.; Jones, V.; Sun, D.; Wang, Y.; Grzegorzewicz, A.E.; Scherman, M.S.; Napper, A.D.; McCammon, J.A.; Lee, R.E.; Diamond, S.L.; McNeil, M. Identification of triazinoindol-benzimidazolones as nanomolar inhibitors of the Mycobacterium tuberculosis enzyme TDP-6-deoxy-D-xylo-4-hexopyranosid-4-ulose 3,5-epimerase (RmlC) (2010), Bioorg. Med. Chem., 18, 896-908.
[Nguyen 2010] Nguyen, V.; Flanagan, B.; Mikkelsen, D.; Ramirez, S.; Rivas, L.; Gidley, M.; Dykes, G. Spontaneous mutation results in lower cellulose production by a Gluconacetobacter xylinus strain from Kombucha (2010), Carbohydr. Polym., 80, 338-344.
[Tang 2010] Tang, G.; Mintz, K.P. Glycosylation of the collagen adhesin EmaA of Aggregatibacter actinomycetemcomitans is dependent upon the lipopolysaccharide biosynthetic pathway (2010), J. Bacteriol., 192, 1395-1404.
[Parakkottil Chothi 2010] Parakkottil Chothi, M.; Duncan, G.; Armirotti, A.; Abergel, C.; Gurnon, J.; Van Etten, J.; Bernardi, C.; Damonte, G.; Tonetti, M. Identification of an L-rhamnose synthetic pathway in two nucleocytoplasmic large DNA viruses (2010), J. Virol., 84, 8829-8838.
[Singh 2013] Singh, B.; Oh, T.; Sohng, J. Exploration of two epimerase homologs in Streptomyces peucetius ATCC 27952 (2013), Appl. Microbiol. Biotechnol., 97, 2493-2502.
[Shornikov 2017] Shornikov, A.; Tran, H.; Macias, J.; Halavaty, A.S.; Minasov, G.; Anderson, W.F.; Kuhn, M.L. Structure of the Bacillus anthracis dTDP-L-rhamnose-biosynthetic enzyme dTDP-4-dehydrorhamnose 3,5-epimerase (RfbC) (2017), Acta Crystallogr. Sect. F, 73, 664-671 .
[Feng 2016] Feng, L.; Shou, Q.; Butcher, R.A. Identification of a dTDP-rhamnose biosynthetic pathway that oscillates with the molting cycle in Caenorhabditis elegans (2016), Biochem. J., 473, 1507-1521 .
[Kaminski 2014] Kaminski, L.; Eichler, J. Haloferax volcanii N-glycosylation delineating the pathway of dTDP-rhamnose biosynthesis (2014), PLoS ONE, 9, e97441 .